RHEA:41315: 1-O-methyl-(5Z,8Z,11Z,14Z)-eicosatetraenoate + O2 = 1-O-methyl-(12S)-hydroperoxy-(5Z,8Z,10E,14Z)-eicosatetraenoate

Left side:
- 1-O-methyl-(5Z,8Z,11Z,14Z)-eicosatetraenoate [methyl arachidonate]: CHEBI:78033; formula C21H34O2, charge 0; SMILES CCCCC/C=C\C/C=C\C/C=C\C/C=C\CCCC(=O)OC
- O2 [dioxygen]: CHEBI:15379; formula O2, charge 0; SMILES O=O
Right side:
- 1-O-methyl-(12S)-hydroperoxy-(5Z,8Z,10E,14Z)-eicosatetraenoate [12(S)-HPETE methyl ester]: CHEBI:78035; formula C21H34O4, charge 0; SMILES CCCCC/C=C\C[C@@H](/C=C/C=C\C/C=C\CCCC(=O)OC)OO
Reaction SMILES (left to right): CCCCC/C=C\C/C=C\C/C=C\C/C=C\CCCC(=O)OC.O=O>>CCCCC/C=C\C[C@@H](/C=C/C=C\C/C=C\CCCC(=O)OC)OO
Status: approved, chemically balanced.

Enzymes curated in Swiss-Prot (2 proteins, 2 organisms):
- Mus musculus (Mouse): Alox12e, Polyunsaturated fatty acid (12S)/(13S)-lipoxygenase, epidermal-type (P55249; physiological direction left-to-right; experimental; PMID:11256953)
- Rattus norvegicus (Rat): Alox12e, Polyunsaturated fatty acid (12S)/(13S)-lipoxygenase, epidermal-type (D3ZQF9; physiological direction left-to-right; by similarity)

Literature: PMID:11256953
